Regulon: Dbac_0104 regulon
Species: Desulfovibrio salexigens DSM 2638
Database: RegPrecise 3
Biological process: Metabolite transport
Regulator family: TetR
Regulator locus tag: Desal_2340
Regulog: Dbac_0104 - Desulfovibrionales
Regulator type: Transcription factor
Size: 4 genes in 1 operons
Method: comparative genomics reconstruction; positions are relative to the first gene's start codon

Regulated operons:
Operon Desal_2340-Desal_2341-Desal_2342-Desal_2343
  Sites: AAGTTAAAGTGAATTCACAT at -42 (score 5.3); AAGTGAATTCACATTCACAT at -36 (score 5.5)
  Desal_2340: transcriptional regulator, TetR family
  Desal_2341: Predicted membrane fusion protein (MFP) component of efflux pump, membrane anchor protein YbhG
  Desal_2342: ABC transporter ATP-binding protein
  Desal_2343: ABC-type multidrug transport system, permease component
